Scheme of the signalling pathway involved in the effect of catalpol on adriamycin‐induced nephrocyte injury in vitro
Catalpol alleviates adriamycin‐induced nephropathy by activating the SIRT1 signalling pathway in vivo and in vitro. Jiangnan Zhang, et al. Br J Pharmacol. 2019 Dec;176(23):4558-4573. PMC6932948, Figure 9

Scheme of the signalling pathway involved in the effect of catalpol on adriamycin‐induced nephrocyte injury in vitro. Catalpol acts on inflammation, apoptosis and podocyte structure. Furthermore, catalpol down‐regulates the level of TRPC6 channels to decrease the level of Ca2+ in cells and up‐regulates MRP2 expression to reduce the intracellular accumulation of adriamycin by inducing the expression of SIRT1. CAT, catalpol; MRP2, multidrug resistance‐associated protein 2; SIRT1, sirtuin 1; TRPC6, transient receptor potential canonical channel 6

Possible Homo sapiens genes, matched automatically to the figure's text: SIRT1, TNF, IL6, TRPC6
